Cfap69 (MGI:MGI:2443778)
Organism: Mus musculus
Type: Gene Ontology causal activity model

Annotated activities:
- Cfap69 has no recorded molecular function [no data found: GO_REF:0000015]
- Cfap69 acts causally upstream of or within flagellated sperm motility [mutant phenotype: PMID 30415212]
- Cfap69 acts causally upstream of or within sperm axoneme assembly [sequence orthology: GO_REF:0000008]
Other statements:
- Cfap69 (located in axonemal central pair projection) [sequence orthology: PMID 30415212]
- Cfap69 (located in sperm midpiece) [sequence orthology: GO_REF:0000008]